A lipid-related gene of Mus musculus (LIPID MAPS Proteome Database).

Function: Receptor for gastrin and cholecystokinin. The CKK-B receptors occur throughout the central nervous system where they modulate anxiety, analgesia, arousal, and neuroleptic activity. This receptor mediates its action by association with G proteins that activate a phosphatidylinositol-calcium second messenger system (By similarity). {ECO:0000250}.
Similarity: Belongs to the G-protein coupled receptor 1 family. {ECO:0000255 PROSITE-ProRule:PRU00521}.
Subcellular Location: Cell membrane; Multi-pass membrane protein.
KEGG pathways: Calcium signaling pathway; Gastric acid secretion
GO function: gastrin receptor activity (ISS)
GO process: digestive tract development (IMP); gastric acid secretion (IMP); gland development (IMP); positive regulation of cell proliferation (ISS); positive regulation of cytosolic calcium ion concentration (ISS)
GO component: integral component of membrane (IEA); membrane (IDA); plasma membrane (IEA)
Domains: Cholecystokinin receptor; G protein-coupled receptor, rhodopsin-like; GPCR, rhodopsin-like, 7TM; Gastrin receptor

This is Cckbr, cholecystokinin B receptor (Mus musculus).